MNXR172606: reaction in the MetaNetX namespace

Reaction: benzoyl-CoA + serotonin = H(+) + CoA + N-Benzoylserotonin
Mass and charge balanced.
EC numbers: 2.3.1

The same reaction in each source database:
- SABIO-RK 14782: Benzoyl-CoA + Serotonin = Coenzyme A + N-Benzoylserotonin
